Speculated view of the melanin synthesis pathway
Genome and Transcriptome Sequencing of casper and roy Zebrafish Mutants Provides Novel Genetic Clues for Iridophore Loss. Chao Bian, et al. Int J Mol Sci. 2020 Apr;21(7):2385. PMC7177266, F4

A speculated view of the melanin synthesis pathway. Genes marked in red were down-regulated in the casper compared with the wt-homo group. The non-functional mitfa suppresses the expression of tyr, tyrp1a, and 1b genes, which in turn lead directly to melanophore death in the casper. Detailed transcription levels (FPKM values) of these related genes were listed in .

Automatic matches of the figure's words to Homo sapiens gene names (unchecked): MC1R, ASIP, SLC24A4, SOX10, BCL2
